DAZAP2 (DAZ associated protein 2)
Homo sapiens, CollecTRI2

Regulator class: transcription cofactor
Content: signed links from curated resources and from text mining of abstracts (ExTRI2); counts in brackets are statements of an increase or a decrease

Activated targets (2):
- NKX2-2 (NK2 homeobox 2): ExTRI2; PMID 30680064
- HOXB9 (homeobox B9): ExTRI2 (2 up, 0 down); PMID 19555680

Repressed targets (1):
- OTX2 (orthodenticle homeobox 2): ExTRI2; PMID 19555680

Targets with no sign in the literature, given a positive sign by the database's default rules (4):
- HIPK2 (homeodomain interacting protein kinase 2): ExTRI2; PMID 33591310
- IL17RB (interleukin 17 receptor B): ExTRI2; PMID 22070932
- TCF4 (transcription factor 4): ExTRI2; PMID 19304756
- TP53 (tumor protein p53): ExTRI2; PMID 33591310
